glycyrin
Homo sapiens, Comparative Toxicogenomics Database, MeSH C000602096

Glycyrin results in decreased activity of protein:
- DYRK1A (PMID 31838052)
